Target: SERPING1
Organism: Homo sapiens
Identifier: P05155
Protein name: Plasma protease C1 inhibitor

Regulation collected from pathway and interaction resources:
- HNF1A (Hepatocyte nuclear factor 1-alpha) induces transcription of SERPING1 [HTRI, HTRIdb, DoRothEA confidence D; PMID 12184632]

Intercellular roles and location: ecm regulator, extracellular, intracellular, secreted